L-tryptophan degradation via kynurenine pathway in Drosophila pseudoobscura pseudoobscura (Fruit fly)

Class: Amino-acid degradation

Sub-pathway: L-kynurenine from L-tryptophan
Step 1 of 2: Tryptophan 2,3-dioxygenase, gene v, UniProt Q29I03, EC 1.13.11.11
  L-tryptophan + O2 = N-formyl-L-kynurenine [RHEA:24536]
  Cofactors: heme
  Function: Heme-dependent dioxygenase that catalyzes the oxidative cleavage of the L-tryptophan (L-Trp) pyrrole ring and converts L-tryptophan to N-formyl-L-kynurenine. Catalyzes the oxidative cleavage of the indole moiety.
  Evidence for the pathway: by sequence model
